Organism: Homo sapiens
Source: Almen2009, functional category of intercellular communication
Parent category: ion channel

Members (3):
1. CATSPER1, CATSPER3, CATSPER4

Category: sperm associated voltage gated